pyrazolanthrone
Danio rerio, Comparative Toxicogenomics Database, MeSH C432165

Pyrazolanthrone results in increased expression of mRNA:
- cga (PMID 24747804)

Interactions in context:
- pyrazolanthrone inhibits the reaction [JUN protein modified form binds to ALOX5 promoter] (PMID 23539630)

Effects on cell and tissue processes:
- pyrazolanthrone affects the reaction [CNR2 protein results in decreased leukocyte migration], in Embryo, Nonmammalian (PMID 23539630)
